keratan-sulfate endo-1,4-beta-galactosidase
EC 3.2.1.103
Class: Hydrolases > Glycosylases > Glycosidases, i.e. enzymes that hydrolyse O- and S-glycosyl compounds
Systematic name: keratan-sulfate 4-beta-D-galactanohydrolase
Also called: endo-beta-galactosidase (ambiguous); keratan sulfate endogalactosidase; keratanase; keratan-sulfate 1,4-beta-D-galactanohydrolase

[Reaction]
  Endohydrolysis of (1->4)-beta-D-galactosidic linkages in keratan sulfate

[Reactions in KEGG]
  Keratan sulfate + H2O <=> Keratan sulfate + G01945 (R07805)

[Pathways]
  Glycosaminoglycan degradation (map00531)
  Metabolic pathways (map01100)

[Comment]
  Hydrolyses the 1,4-beta-D-galactosyl linkages adjacent to 1,3-N-acetyl-alpha-D-glucosaminyl residues. Also acts on some non-sulfated oligosaccharides, but only acts on blood group substances when the 1,2-linked fucosyl residues have been removed (cf. EC 3.2.1.102 blood-group-substance endo-1,4-beta-galactosidase).

[History]
  EC 3.2.1.103 created 1984

[References]
  Fukuda MN and Matsumura G. Endo-beta-galactosidase of Escherichia freundii. Purification and endoglycosidic action on keratan sulfates, oligosaccharides, and blood group active glycoprotein. J Biol Chem 251:6218-25 (1976) PMID:135762
